Ortholog: tyrosine-protein phosphatase OCA6
KEGG ortholog K18046
Symbol: OCA6
EC: 3.1.3.48

Functional classification
KEGG Orthology (KO) > Brite Hierarchies > Protein families: metabolism > Protein phosphatases and associated proteins
Enzymes > 3. Hydrolases > 3.1  Acting on ester bonds > 3.1.3  Phosphoric-monoester hydrolases > 3.1.3.48  protein-tyrosine-phosphatase
Protein phosphatases and associated proteins > Protein tyrosine phosphatases (PTPs) > Class I PTPs (Dual specificity phosphatases) > Atypical DSPs

Genes in model organisms
Saccharomyces cerevisiae (budding yeast): OCA6

Cross-references
COG: COG2365
GO: 0004725

References
Roma-Mateo C et al. Phylogenetic and genetic linkage between novel atypical dual-specificity phosphatases from non-metazoan organisms. Mol Genet Genomics 285:341-54 (2011) PMID:21409566
Kushner DB et al. Systematic, genome-wide identification of host genes affecting replication of a positive-strand RNA virus. Proc Natl Acad Sci U S A 100:15764-9 (2003) PMID:14671320
